Reactions of EC class 1.2 outside named pathways (BKMS-react)

1. 4-Chlorobenzoate <=> 4-Chlorobenzaldehyde + H2O
   enzyme:  (EC 1.2)
   note: 4-chlorobenzaldehyde oxidase; natural substrates
   ids: KEGG R05252
2. 16-Oxopalmitate <=> Hexadecanedioate
   enzyme:  (EC 1.2)
   note: natural substrates
   ids: 
3. 18-Oxooleate <=> Octadec-9-ene-1,18-dioic-acid
   enzyme:  (EC 1.2)
   note: natural substrates
   ids: 
4. 22-Oxodocosanoate <=> Docosanedioate
   enzyme:  (EC 1.2)
   note: natural substrates
   ids: